Drug: Insulin human, isophane (USP)
KEGG drug D04541

## Properties
Component: Insulin human, Isophane insulin

## Efficacy
Antidiabetic, Insulin receptor agonist

## Targets
INSR (CD220)

## Pathways of the targets
Insulin signaling pathway (hsa04910)

## Interactions
CYP induction: CYP1A2
Drug interaction

## Class
Antidiabetic agent
DG01636  Insulin preparation
DG01802  Human insulin

## Classification
Drug groups > Antidiabetic agent > DG01636  Insulin preparation > DG01802  Human insulin
Target-based classification of drugs > Protein kinases > Receptor tyrosine kinases (RTK) > INSR family > INSR (CD220)

## Comment
Component of Humulin 70/30 (TN)

## Cross-references
PubChem: 47206387
